MNXR177424: RXN-9152.c

Reaction: oxalate (MNXM291) = dichloroacetate (MNXM5126)
Not balanced or not checked.
Compounds:
- oxalate (MNXM291; chebi:30623), C2O4, charge -2, SMILES O=C([O-])C(=O)[O-]
- dichloroacetate (MNXM5126; chebi:28240), C2HCl2O2, charge -1, SMILES O=C([O-])C(Cl)Cl

The same reaction in each source database:
- ModelSEED rxn25397 (RXN-9152.c): Dichloroacetate = Oxalate
